One subsystem of OptFlux repository model iAP358, a genome-scale metabolic model of an organism that the file does not name: 2 reactions.

- H2O2 + 2 glutathione -> 2 H2O + oxidized glutathione in the cytoplasm. gpo, no gene assigned.
- NADPH + oxidized glutathione -> 2 glutathione + NADP(+) in the cytoplasm. gshR, no gene assigned.

Subsystem: Glutathione metabolism